SBML model, repository matthiaskoenig/sbmlutils: 2pop.ode

XPP model
This model was converted from XPP ode format to SBML using sbmlutils-0.1.5a6.
# Rate-based model of coupled neuron populations to # perform discrimination using integral feedback control. # Continuous attractor version. par w1_2=1.0 w2_1=-1.0 i0=0.5 tau=0.05 di=0.001 par tstim=0.5 t1=5.0 t2=10.0 tauapp=0.005 dtapp=0.001 par f1=20 f2=16
init r1=0.0 r2=0.0 # init sapp1=0.0 sapp2=0.0 init s1=0.0 s2=0.0
sapp1=f1/((1+exp(-2*(t-t1)/dtapp))*(1+exp(-2*(t1+tstim-t)/dtapp))) sapp2=f2/((1+exp(-2*(t-t2)/dtapp))*(1+exp(-2*(t2+tstim-t)/dtapp)))
ds1/dt=(sapp1-s1)/tauapp ds2/dt=(sapp2-s2)/tauapp
dr2/dt=w1_2*r1/tau i1=w2_1*r2+s1+s2-i0 dr1/dt=(-r1+i1/(1+exp(-2*i1/di)))/tau # dsapp1/dt=(s1-sapp1)/tauapp # dsapp2/dt=(s2-sapp2)/tauapp # ds1/dt=0.0 # ds2/dt=0.0
# global 1 {t-t1} {s1=f1} # global 2 {t-t1-tstim} {s1=0.0} # global 3 {t-t2} {s2=f2} # global 4 {t-t2-tstim} {s2=0}
@total=15,bound=100,dt=.001,dtmin=1e-5,dtmax=10,atoler=1e-4 @toler=1e-5,xhi=15,yhi=2,ylo=0 njmp=50,bell=0 @bell=off,nout=50 done
This file has been produced by sbmlutils.
Copyright © 2017 Matthias Koenig
Redistribution and use of any part of this model, with or without modification, are permitted provided that the following conditions are met:
Redistributions of this SBML file must retain the above copyright notice, this list of conditions and the following disclaimer.
Redistributions in a different form must reproduce the above copyright notice, this list of conditions and the following disclaimer in the documentation and/or other materials provided with the distribution.


Rules and equations
- sapp1 = f1 / ((1 + exp((-2) * (t - t1) / dtapp)) * (1 + exp((-2) * (t1 + tstim - t) / dtapp)))
- sapp2 = f2 / ((1 + exp((-2) * (t - t2) / dtapp)) * (1 + exp((-2) * (t2 + tstim - t) / dtapp)))
- (variable not named in the file) = (sapp1 - s1) / tauapp
- (variable not named in the file) = (sapp2 - s2) / tauapp
- (variable not named in the file) = w1_2 * r1 / tau
- i1 = w2_1 * r2 + s1 + s2 - i0
- (variable not named in the file) = (-r1 + i1 / (1 + exp((-2) * i1 / di))) / tau

Functions
- max(x, y) = {x if x > y; otherwise y}
- min(x, y) = {x if x < y; otherwise y}
- heav(x) = {0 if x < 0; 1 if x > 0}

Parameters
w1_2 = 1; w2_1 = -1; i0 = 0.5; tau = 0.05; di = 0.001; tstim = 0.5; t1 = 5; t2 = 10; tauapp = 0.005; dtapp = 0.001; f1 = 20; f2 = 16
r1 = 0; r2 = 0; s1 = 0; s2 = 0